Text mining of the figure suggests these Homo sapiens genes: GDNF, TGFB1, TGFB3, TGFB2, ZEB2

Caption: Signalling pathways involved in isolated and syndromic Hirschsprung's disease. The figure shows the three main developmental pathways involved in the normal enteric nervous system development and in isolated and syndromic Hirschsprung's disease. The RET pathway interacts in humans and mice with the endothelin pathway but not with transforming growth factor β (TGFβ) pathway. EDNRB (endothelin receptor type B) acts as a modifier in Dom SOX10 mutant mice. This study shows that RET interacts with PHOX2B in CCHS patients. Conversely, no genetic interaction could be found in MWS. CCHS, congenital central hypoventilation syndrome; MWS, Mowat‐Wilson syndrome.
Paper: Mutations of the RET gene in isolated and syndromic Hirschsprung's disease in human disclose major and modifier alleles at a single locus. L de Pontual, et al. J Med Genet. 2006 May;43(5):419-423. PMC2649010, F3
Pathway figure: Mutations of the RET gene in isolated and syndromic Hirschsprung's disease in human disclose major and modifier alleles at a single locus
